MNXR154191: Accp formation

Reaction: Apo-carboxylase (MNXM1092508) + H2O (WATER) = L-lysine (MNXM1364268) + apocarboxylase (no Lys residue)
Not balanced or not checked.
Compounds:
- Apo-carboxylase (MNXM1092508; biggM:accp)
- H2O (WATER; mnx:WATER), H2O, charge 0, SMILES [H]O[H]
- L-lysine (MNXM1364268; chebi:32551), C6H15N2O2, charge 1, SMILES [NH3+]CCCC[C@H]([NH3+])C(=O)[O-]
- apocarboxylase (no Lys residue) (named as in the source reaction)

The same reaction in each source database:
- BiGG ACCPF_c (Accp formation): H+ + H2O H2O + Apo-carboxylase = L-Lysine + Apocarboxlase (no lys residue)
- BiGG ACCPF_h (Accp formation, chloroplast): H+ + H2O H2O + Apo-carboxylase = L-Lysine + Apocarboxlase (no lys residue)
- BiGG ACCPF_m (Accp formation, mitochondria): H2O H2O + H+ + Apo-carboxylase = L-Lysine + Apocarboxlase (no lys residue)
